# Abcb11, ATP-binding cassette, sub-family B (MDR/TAP), member 11 (Mus musculus)

Lipid-related gene in the LIPID MAPS Proteome Database (LMP005573). Gene ID 27413. UniProt Q9QY30.

Synonyms: ABC16; Bsep; Lith1; PFIC2; PGY4; SPGP
Alternate names: bile salt export pump; sister of P-glycoprotein; ATP-binding cassette sub-family B member 11; ATP-binding cassette, sub-family B, member 11
Map Location: 2 C2 2 39.69 cM
Summary: The membrane-associated protein encoded by this gene is a member of the superfamily of ATP-binding cassette (ABC) transporters. ABC proteins transport various molecules across extra- and intra-cellular membranes. ABC genes are divided into seven distinct subfamilies (ABC1, MDR/TAP, MRP, ALD, OABP, GCN20, White). This protein is a member of the MDR/TAP subfamily. Members of the MDR/TAP subfamily are involved in multidrug resistance. The protein encoded by this gene is the major canalicular bile salt transporter in humans and mice. Mutations in the human gene cause a form of progressive familial intrahepatic cholestases which are a group of inherited disorders with severe cholestatic liver disease from early infancy. [provided by RefSeq, Jul 2008]
Function: Involved in the ATP-dependent secretion of bile salts into the canaliculus of hepatocytes.
Similarity: Belongs to the ABC transporter superfamily. ABCB family. Multidrug resistance exporter (TC 3.A.1.201) subfamily. {ECO:0000305}.
Similarity: Contains 2 ABC transmembrane type-1 domains. {ECO:0000255 PROSITE-ProRule:PRU00441}.
Similarity: Contains 2 ABC transporter domains. {ECO:0000255 PROSITE-ProRule:PRU00434}.
Subcellular Location: Membrane; Multi-pass membrane protein.
Subunit: Interacts with HAX1. {ECO:0000250}.
Tissue Specificity: Expressed predominantly, if not exclusively in the liver, where it was further localized to the canalicular microvilli and to subcanalicular vesicles of the hepatocytes by in situ.
KEGG pathways: ABC transporters; Bile secretion
Reactome pathways: Recycling of bile acids and salts
GO function: ATPase activity, coupled to transmembrane movement of substances (IBA); ATP binding (IEA); canalicular bile acid transmembrane transporter activity (IBA)
GO process: canalicular bile acid transport (IBA); transmembrane transport (IBA)
GO component: apical part of cell (IDA); extracellular vesicular exosome (IEA); integral component of membrane (IBA); intercellular canaliculus (IDA); membrane (IDA)
Domains: AAA+ ATPase domain; ABC transporter type 1, transmembrane domain; ABC transporter, conserved site; ABC_transporter-like; P-loop containing nucleoside triphosphate hydrolase